Organism: Burkholderia
Source: RegPrecise 3
Regulator type: Transcription factor
Genomes: Burkholderia cepacia AMMD (6 genes); Burkholderia sp. 383 (6 genes)
Most common sites: TCTTGTCATAACAAGT, ACTTGTTATGACAAGA

Regulated gene orthologs, most conserved first:
- Bamb_1959 (Putative alkanesulfonate metabolism utilization regulator, GntR family): 2 of 2 genomes (Bamb_1959, Bcep18194_A5286)
- PA2298 (Putative reductase (alkanesulfonate metabolism)): 2 of 2 genomes (Bamb_1960, Bcep18194_A5287)
- PA2297 (Probable ferredoxin): 2 of 2 genomes (Bamb_1961, Bcep18194_A5288)
- PA2293 (FOG: HEAT repeat): 2 of 2 genomes (Bamb_1962, Bcep18194_A5289)
- PA2292 (hypothetical protein): 2 of 2 genomes (Bamb_1963, Bcep18194_A5290)
- Bamb_1958 (Predicted alkanesulfonates transporter, MFS superfamily): 2 of 2 genomes (Bamb_1958, Bcep18194_A5285)

Regulog: Bamb_1959 - Burkholderia
Biological process: Alkanesulfonates utilization
Regulator family: GntR/Others
